# DLG3
Organism: Homo sapiens
Protein name: MAGUK scaffold protein DLG3

Ligands in cell-cell communication lists:
- SDK2 (Protein sidekick-2): listed by NicheNet v1; predicted